Pathway figure: Insulin-like growth factor-I signaling pathway involved in breast cancer
Paper: Multifunctional roles of insulin-like growth factor binding protein 5 in breast cancer. Mustafa Akkiprik, et al. Breast Cancer Res. 2008;10(4):212-212. PMC2575530, Figure 2
Possible Homo sapiens genes, matched automatically to the figure's text: IGF1, IRS1, SOS1, GRB2, PTEN, MTOR, BAD, GSK3B

Caption: Overview of the insulin-like growth factor-I signaling pathway involved in breast cancer. Insulin-like growth factor I (IGF-I) activates both the Ras/mitogen-activated protein kinase (MAPK) and phosphoinositide 3-kinase (PI3K)/serine–threonine kinase (AKT) pathways, and causes cell growth and proliferation. ERK1/2, extracellular signal-regulated kinase 1/2; GSK, glycogen synthase kinase; IGF-IR, insulin-like growth factor-I receptor; IRS-1, insulin receptor substrate; MEK1/2, mitogen-activated protein/extracellular signal-regulated kinase kinase; mTOR, mammalian target of rapamycin; PTEN, phosphatase and tensin homologue; Shc, GRB2, SOS1, adaptor proteins.
